iEcolC_1368: Methylglyoxal Metabolism
Organism: Escherichia coli ATCC 8739
9 reactions and 8 genes.

1. Aminoacetone:oxygen oxidoreductase(deaminating)(flavin-containing), EC 1.4.3.4, 1.4.3.21, 1.4.3.6
   Aminoacetone + H2O + O2 → Hydrogen peroxide + Methylglyoxal + Ammonium  (cytosol)

2. Aldose reductase (methylglyoxal), EC 1.1.1.-
   H+ + Methylglyoxal + NADPH → Acetol cytosol + NADP+  (cytosol)
   Genes: EcolC_0684 or EcolC_3458 or EcolC_1851 or EcolC_0693

3. Glyoxalase III, EC 4.2.1.130
   H2O + Methylglyoxal → H+ + D-Lactate  (cytosol)

4. Lactoylglutathione lyase, EC 4.4.1.5
   Reduced glutathione + Methylglyoxal → (R)-S-Lactoylglutathione  (cytosol)
   Genes: EcolC_1978

5. Hydroxyacylglutathione hydrolase, EC 3.1.2.6
   H2O + (R)-S-Lactoylglutathione → Reduced glutathione + H+ + D-Lactate  (cytosol)
   Genes: EcolC_3453

6. D-Lactaldehyde:NAD+ 1-oxidoreductase, EC 1.1.1.79, 1.1.1.78
   H+ + Methylglyoxal + NADH → D-Lactaldehyde + NAD+  (cytosol)
   Genes: EcolC_4070

7. Lacaldehyde reductase (R-propane-1,2-diol forming), EC 1.1.1.77
   H+ + D-Lactaldehyde + NADH ⇌ (R)-Propane-1,2-diol + NAD+  (cytosol)

8. L-Lactaldehyde:NADP+ 1-oxidoreductase, EC 1.1.1.283, 1.2.1.49
   H+ + Methylglyoxal + NADPH → L-Lactaldehyde + NADP+  (cytosol)

9. Methylglyoxal synthase, EC 4.2.3.3
   Dihydroxyacetone phosphate → Methylglyoxal + Phosphate  (cytosol)
   Genes: EcolC_2633

Genes: EcolC_0684, EcolC_3458, EcolC_1851, EcolC_0693, EcolC_3453, EcolC_1978, EcolC_2633, EcolC_4070